# GSK2126458
Type: chemical
Organism: Homo sapiens
Identifier: CID:25167777

Targets:
- GSK2126458 (chemical) down-regulates PI3K (complex) by chemical inhibition. Other
- GSK2126458 (chemical) down-regulates PIK3CA by chemical inhibition. Other
- GSK2126458 (chemical) down-regulates PIK3CB by chemical inhibition. Other
- GSK2126458 (chemical) down-regulates PIK3CD by chemical inhibition. Other
- GSK2126458 (chemical) down-regulates PIK3CG by chemical inhibition. Other